Ortholog: F-type H+-transporting ATPase subunit O
KEGG ortholog K02137
Symbol: ATPeF0O, ATP5O, ATP5

## Pathways
- Oxidative phosphorylation (map00190)
- Metabolic pathways (map01100)
- Thermogenesis (map04714)
- Alzheimer disease (map05010)
- Parkinson disease (map05012)
- Amyotrophic lateral sclerosis (map05014)
- Huntington disease (map05016)
- Prion disease (map05020)
- Pathways of neurodegeneration - multiple diseases (map05022)
- Chemical carcinogenesis - reactive oxygen species (map05208)
- Diabetic cardiomyopathy (map05415)

## Modules
- F-type ATPase, eukaryotes (M00158)

## Diseases
- ATP synthase deficiency (H01369)

## Genes in model organisms
- Homo sapiens (human): ATP5PO
- Mus musculus (house mouse): Atp5po
- Drosophila melanogaster (fruit fly): ATPsynO
- Caenorhabditis elegans (nematode): atp-3
- Saccharomyces cerevisiae (budding yeast): ATP5
- Arabidopsis thaliana (thale cress): ATP5
- Rattus norvegicus (rat): Atp5po
- Danio rerio (zebrafish): atp5po
- Schizosaccharomyces pombe (fission yeast): atp5
- Oryza sativa japonica (Japanese rice): 4341660

## Cross-references
- COG: COG0712
- TC: 3.A.2.1

## References
- Chen H et al. Cloning of the cDNA for the human ATP synthase OSCP subunit (ATP5O) by exon trapping and mapping to chromosome 21q22.1-q22.2. Genomics 28:470-6 (1995) PMID:7490082
